Organism: Pseudomonas aeruginosa PAO1
Location: Cell inner membrane; Multi-pass membrane protein
General function: Involved in nucleobase transmembrane transporter activity
Specific function: Required for cytosine transport into the cell

## Reactions
cytosine[periplasm] + H+[periplasm] => cytosine[cytosol] + H+[cytosol]

## Metabolites
Cytosine; Hydrogen ion

## Gene Ontology
Component: cell part; membrane
Function: nucleobase transmembrane transporter activity; nucleobase, nucleoside, nucleotide and nucleic acid transmembrane transporter activity; substrate-specific transmembrane transporter activity; transmembrane transporter activity; transporter activity
Process: establishment of localization; nucleobase, nucleoside, nucleotide and nucleic acid transport; transmembrane transport; transport

Protein: Cytosine permease (codB, PA0438)